T. gondii antigen alters the signaling pathway of the host cell
Exploring the potential of Toxoplasma gondii in drug development and as a delivery system. Chanjin Yoon, et al. Exp Mol Med. 2024 Feb;56(2). PMC10907749, F4

T. gondii antigens, including MICs, ROPs, GRAs, and SAGs, manipulate host cell signaling pathways. a In DCs, STAg induces the expression of SOCS2 via LXA4 and consequently suppresses IL-2 expression and CCR5 secretion. ROP5 and ROP18 suppress MHC I antigen presentation by resisting IFN-γ and IRG. b In macrophages, MIC1 and MIC4 bind to TLR4; induce the secretion of IL-12, TNF-α, and IL-6 through NF-κB; and translocate TLR4 to endosomes to produce the anti-inflammatory cytokine IL-10. SAG-1 and SAG-2 induce IL-1/IL-6/GM-CSF/TNF-α transcription in macrophages. GRA9 disrupts NLRP3 inflammasome assembly by blocking the binding of ASC to NLRP3 and consequently suppressing IL-1β and IL-18 secretion. ROP5, ROP18, and GRA7 inhibit MHC I antigen presentation by resisting IFN-γ and IRG. ROP16 activates STAT3- and STAT6-dependent M2 macrophages and induces the expression of the M2 macrophage marker Arg-1 and the secretion of IL-1 and IL-1ra

Possible Homo sapiens genes, matched automatically to the figure's text: CCR5, IFNG, SOCS2, TLR4, NLRP3, STAT6, STAT3, ARG1
